Klrc2 (MGI:MGI:1336162)
GO-CAM causal activity model. Organism: Mus musculus.

Other statements:
- Klrc2 (located in external side of plasma membrane) [direct assay: PMID 14707119]